Reaction: S-adenosyl-L-homocysteine + H(+) + fecosterol = (S)-S-adenosyl-L-methionine + zymosterol
Mass and charge balanced.

The same reaction in each source database:
- SABIO-RK: S-Adenosyl-L-methionine + Zymosterol = S-Adenosyl-L-homocysteine + 24-Methylene-5alpha-cholest-8-en-3beta-ol

Names: sterol 24-C-methyltransferase
EC numbers: 2.1.1.41 (sterol 24-C-methyltransferase)
Source identifiers: SABIO-RK 4114
MetaNetX MNXR197766
